Reaction: 4'-Carboxy-4'-Methyl-5'-Cholesta-8-En-3'-Ol (MNXM1092227) + NADP(+) (MNXM5) = 4'-Methyl-5'-Cholesta-8-En-3-One (MNXM1092236) + CO2 (MNXM13) + NADPH (MNXM738702)
Not balanced or not checked.
Compounds:
- 4'-Carboxy-4'-Methyl-5'-Cholesta-8-En-3'-Ol (MNXM1092227; biggM:M00954)
- NADP(+) (MNXM5; chebi:58349), C21H25N7O17P3, charge -3, SMILES NC(=O)C1=CC=C[N+]([C@@H]2O[C@H](COP(=O)([O-])OP(=O)([O-])OC[C@H]3O[C@@H](N4C=NC5=C4N=CN=C5N)[C@H](OP(=O)([O-])[O-])[C@@H]3O)[C@@H](O)[C@H]2O)=C1
- 4'-Methyl-5'-Cholesta-8-En-3-One (MNXM1092236; biggM:M00966)
- CO2 (MNXM13; chebi:16526), CO2, charge 0, SMILES O=C=O
- NADPH (MNXM738702; chebi:57783), C21H26N7O17P3, charge -4, SMILES NC(=O)C1=CN([C@@H]2O[C@H](COP(=O)([O-])OP(=O)([O-])OC[C@H]3O[C@@H](N4C=NC5=C4N=CN=C5N)[C@H](OP(=O)([O-])[O-])[C@@H]3O)[C@@H](O)[C@H]2O)C=CC1

The same reaction in each source database:
- BiGG: CO2 CO2 + H+ + Nicotinamide adenine dinucleotide phosphate - reduced + 4'-Methyl-5'-Cholesta-8-En-3-One = Nicotinamide adenine dinucleotide phosphate + 4'-Carboxy-4'-Methyl-5'-Cholesta-8-En-3'-Ol

Names: 3Beta-Hydroxysteroid-4Alpha-Carboxylate 3-Dehydrogenase (Decarboxylating)

Source identifiers: BiGG HMR_1546
MetaNetX MNXR158421
